Organism: Solanum lycopersicum (Tomato) (Lycopersicon esculentum)

Member: Myricetin 7/4'-O-methyltransferase 2, gene MOMT2 (Solyc06g064500), UniProt A0A3Q7GYG2, EC 2.1.1.-, 2.1.1.82, 2.1.1.155
  quercetin + S-adenosyl-L-methionine => rhamnetin + S-adenosyl-L-homocysteine + H(+) [RHEA:73115]
  kaempferol + S-adenosyl-L-methionine => kaempferide + S-adenosyl-L-homocysteine + H(+) [RHEA:15105]
  myricetin + S-adenosyl-L-methionine => 7-O-methylmyricetin + S-adenosyl-L-homocysteine + H(+) [RHEA:74719]
  kaempferide + S-adenosyl-L-methionine => 7,4'-O-dimethylkaempferol + S-adenosyl-L-homocysteine + H(+) [RHEA:74775]
  isorhamnetin + S-adenosyl-L-methionine => 3',4'-O-dimethylquercetin + S-adenosyl-L-homocysteine + 2 H(+) [RHEA:74723]
  3',4',5,7-tetrahydroxy-3-methoxyflavone + S-adenosyl-L-methionine => 3',4',5-trihydroxy-3,7-dimethoxyflavone + S-adenosyl-L-homocysteine + H(+) [RHEA:16181]
  rhamnetin + S-adenosyl-L-methionine => 7,4'-O-dimethylquercetin + S-adenosyl-L-homocysteine + H(+) [RHEA:74731]
  syringetin + S-adenosyl-L-methionine => 7,3',5'-O-trimethylmyricetin + S-adenosyl-L-homocysteine + H(+) [RHEA:74735]
  3',4',5'-O-trimethylmyricetin + S-adenosyl-L-methionine => 7,3',4',5'-O-tetramethylmyricetin + S-adenosyl-L-homocysteine [RHEA:74739]
  Evidence for the pathway: experimental (PMID:22711283)
Member: Myricetin 3-O-methyltransferase 3, gene MOMT3 (Solyc06g083445), UniProt A0A3Q7HYF0, EC 2.1.1.-, 2.1.1.76
  3',4',5'-O-trimethylmyricetin + S-adenosyl-L-methionine => 3,3',4',5'-O-tetramethylmyricetin + S-adenosyl-L-homocysteine [RHEA:74771] PMID:22711283
  kaempferol + S-adenosyl-L-methionine => 3-O-methylkaempferol + S-adenosyl-L-homocysteine + H(+) [RHEA:74743] PMID:22711283
  quercetin + S-adenosyl-L-methionine => 3',4',5,7-tetrahydroxy-3-methoxyflavone + S-adenosyl-L-homocysteine + H(+) [RHEA:17673] PMID:22711283
  myricetin + S-adenosyl-L-methionine => 3-O-methylmyricetin + S-adenosyl-L-homocysteine + H(+) [RHEA:74747] PMID:22711283
  kaempferide + S-adenosyl-L-methionine => 3,4'-O-dimethylkaempferol + S-adenosyl-L-homocysteine + H(+) [RHEA:74755] PMID:22711283
  isorhamnetin + S-adenosyl-L-methionine => 3,3'-O-dimethylquercetin + S-adenosyl-L-homocysteine + H(+) [RHEA:74759] PMID:22711283
  rhamnetin + S-adenosyl-L-methionine => 3',4',5-trihydroxy-3,7-dimethoxyflavone + S-adenosyl-L-homocysteine + H(+) [RHEA:74763] PMID:22711283
  laricitrin + S-adenosyl-L-methionine => 3,3'-O-dimethylmyricetin + S-adenosyl-L-homocysteine + H(+) [RHEA:74779] PMID:22711283
  syringetin + S-adenosyl-L-methionine => 3,3',5'-O-trimethylmyricetin + S-adenosyl-L-homocysteine + H(+) [RHEA:74767] PMID:22711283
  Function: Flavonoid 3-O-methyltransferase involved in the biosynthesis of polymethoxylated flavonoids natural products such as myricetin derivatives, aroma compounds possessing antioxidant properties and exhibiting pharmacological activities such as anti-carcinogen, anti-viral, anti-thrombotic, anti-diabetic, anti-atherosclerotic, and anti-inflammatory effects (PubMed:25128240). Catalyzes S-adenosylmethionine-dependent regioselective 3-O-methylation of flavonoids; active on various hydroxylated flavonoid substrates (PubMed:22711283, PubMed:25128240). Active with myricetin, quercetin, kaempferol, 4'-methyl kaempferol (kaempferide), 3'-methyl quercetin (isorhamnetin), 7-methyl quercetin (rhamnetin), 3',4',5'-trimethyl myricetin, 3'-methyl myricetin (laricitrin) and 3',5'-dimethyl myricetin (syringetin), thus producing 3-methyl myricetin, 3-methyl quercetin, 3-methyl kaempferol, 4',3-methyl kaempferol, 3',3-methyl quercetin, 7,3-dimethyl quercetin, 3',4',5',3-tetramethyl myricetin, 3',3-dimethyl myricetin and 3',5',3-dimethyl myricetin, respectively (PubMed:22711283). Inactive with flavonol substrates methylated at the 3-hydroxyl position such as 3-O-methyl quercetin (PubMed:22711283).
  Evidence for the pathway: experimental (PMID:25128240)
Member: Myricetin 3'-O-methyltransferase 4, gene MOMT4, UniProt A0A088MF62, EC 2.1.1.267
  myricetin + S-adenosyl-L-methionine => laricitrin + S-adenosyl-L-homocysteine + H(+) [RHEA:25629] PMID:25128240
  Function: Flavonoid 3'-O-methyltransferase involved in the biosynthesis of polymethoxylated flavonoids natural products such as myricetin derivatives, aroma compounds possessing antioxidant properties and exhibiting pharmacological activities such as anti-carcinogen, anti-viral, anti-thrombotic, anti-diabetic, anti-atherosclerotic, and anti-inflammatory effects (PubMed:25128240). Catalyzes S-adenosylmethionine-dependent regioselective 3'-O-methylation of flavonoids; active on various hydroxylated flavonoid substrates, including myricetin, thus producing 3'-methyl myricetin (laricitrin) (PubMed:25128240).
  Evidence for the pathway: experimental (PMID:25128240)

Pathway: Flavonoid metabolism in Solanum lycopersicum (Tomato) (Lycopersicon esculentum).
